nicotinate-adenine dinucleotide phosphate(4-) (Homo sapiens): relations recorded in HumanCyc
These relations were computed from reaction records, so a cited paper may support only one of the underlying steps.

nicotinate-adenine dinucleotide phosphate(4-) is produced from 2'-phospho-cyclic ADP-ribose(3-); nicotinate.